Purine Catabolism in Mus musculus
Subsystem of iMM1415, a genome-scale metabolic model of Mus musculus. It holds 10 reactions and 4 genes.

reaction | equation | compartment | EC | gene rule | PMID
ADA: Adenosine deaminase | Adenosine + H2O + H+ => Inosine + Ammonium | cytosol | 3.5.4.4 | Ada | -
PUNP5: Purine-nucleoside phosphorylase (Inosine) | Inosine + Phosphate <=> Hypoxanthine + Alpha-D-Ribose 1-phosphate | cytosol | 2.4.2.15, 2.4.2.1 | Pnp2 | -
PUNP6: Purine-nucleoside phosphorylase (Deoxyinosine) | Deoxyinosine + Phosphate <=> 2-Deoxy-D-ribose 1-phosphate + Hypoxanthine | cytosol | 2.4.2.1, 2.4.2.4 | Pnp2 | -
PUNP2: Purine-nucleoside phosphorylase (Deoxyadenosine) | Deoxyadenosine + Phosphate <=> 2-Deoxy-D-ribose 1-phosphate + Adenine | cytosol | 2.4.2.1 | Pnp2 | -
PUNP4: Purine-nucleoside phosphorylase (Deoxyguanosine) | Deoxyguanosine + Phosphate <=> 2-Deoxy-D-ribose 1-phosphate + Guanine | cytosol | 2.4.2.1, 2.4.2.4 | Pnp2 | -
GUAD: Guanine deaminase | Guanine + H2O + H+ => Ammonium + Xanthine | cytosol | 3.5.4.3 | Gda | -
PUNP3: Purine-nucleoside phosphorylase (Guanosine) | Guanosine + Phosphate <=> Guanine + Alpha-D-Ribose 1-phosphate | cytosol | 2.4.2.15, 2.4.2.1 | Pnp2 | -
XAO2x: Xanthine oxidase | H2O + Hypoxanthine + O2 => Hydrogen peroxide + Xanthine | peroxisome/glyoxysome | 1.17.3.2 | Xdh | -
XANDp: Xanthine dehydrogenase, peroxisomal | H2O + NAD+ + Xanthine => H+ + NADH + Urate C5H4N4O3 | peroxisome/glyoxysome | 1.17.1.4 | Xdh | -
XAOx: Xanthine  oxidase,peroxisomal | H2O + O2 + Xanthine => Hydrogen peroxide + Urate C5H4N4O3 | peroxisome/glyoxysome | 1.17.3.2 | Xdh | -